Reaction: benzoyl-CoA:acceptor oxidoreductase
KEGG reaction R05316

Equation:
4-Hydroxybenzoyl-CoA + Reduced ferredoxin <=> Benzoyl-CoA + Oxidized ferredoxin + H2O

Compounds:
- H2O (C00001, H2O)
- Reduced ferredoxin (C00138)
- Oxidized ferredoxin (C00139)
- Benzoyl-CoA (C00512, C28H40N7O17P3S)
- 4-Hydroxybenzoyl-CoA (C02949, C28H40N7O18P3S)

Substrate-product pairs:
- Benzoyl-CoA / 4-Hydroxybenzoyl-CoA (RC00490)

Pathways:
- Benzoate degradation (map00362)
- Aminobenzoate degradation (map00627)
- Metabolic pathways (map01100)
- Microbial metabolism in diverse environments (map01120)
- Degradation of aromatic compounds (map01220)

Enzymes:
- 1.3.7.10 Transferred to (EC 1.1.7.1)

Orthologs:
- 4-hydroxybenzoyl-CoA reductase subunit gamma (hcrC, hbaB, K04107)
- 4-hydroxybenzoyl-CoA reductase subunit alpha (hcrA, hbaC, K04108)
- 4-hydroxybenzoyl-CoA reductase subunit beta (hcrB, hbaD, K04109)

Cross-references:
- RHEA: 29606
